SynGO synapse annotation of Bsn
GO-CAM causal activity model. Organism: Rattus norvegicus.
Rationale: EM localization of the peroxidase reaction of the active zone in hippocampal and cerebellal synapses. Both glutamatergic (asymmetric type I synapse) and GABAergic (symmettric type II) are labelled.. Experimental description: Thirty-day-old male rats were used for immunohistochemical studies. p.438
Gene products: Bsn

Annotated activities:
1. activity of Bsn [electron microscopy, immunodetection assay: PMID 10340516]
   occurs in: presynaptic active zone cytoplasmic component (part of GABA-ergic synapse (part of hippocampal formation)) [PMID 10340516]
2. activity of Bsn [electron microscopy, immunodetection assay: PMID 10340516]
   occurs in: presynaptic active zone cytoplasmic component (part of GABA-ergic synapse (part of cerebellum)) [PMID 10340516]
3. activity of Bsn [electron microscopy, immunodetection assay: PMID 10340516]
   occurs in: presynaptic active zone cytoplasmic component (part of hippocampal mossy fiber to CA3 synapse) [PMID 10340516]
4. activity of Bsn [electron microscopy, immunodetection assay: PMID 10340516]
   occurs in: presynaptic active zone cytoplasmic component (part of glutamatergic synapse (part of cerebellum)) [PMID 10340516]